Reaction: festuclavine:NAD+ oxidoreductase
KEGG reaction R10163

Equation
Festuclavine + NAD+ <=> 6,8-Dimethyl-6,7-didehydroergoline + NADH + H+

Compounds
  NAD+ (C00003, C21H28N7O14P2)
  NADH (C00004, C21H29N7O14P2)
  H+ (C00080, H)
  Festuclavine (C20408, C16H20N2)
  6,8-Dimethyl-6,7-didehydroergoline (C20409, C16H19N2)

Substrate-product pairs
  NAD+ / NADH (RC00001)
  Festuclavine / 6,8-Dimethyl-6,7-didehydroergoline (RC03068)

Pathways
  Indole alkaloid biosynthesis (map00901)
  Metabolic pathways (map01100)
  Biosynthesis of secondary metabolites (map01110)

Modules
  Fumigaclavine biosynthesis, chanoclavine-I aldehyde => fumigaclavine C (M00964)

Enzymes
  festuclavine dehydrogenase (EC 1.5.1.44)

Orthologs
  festuclavine dehydrogenase (FGAFS, K19183)

Cross-references
  RHEA: 34058
